Pathway figure: The core module of the JAK-STAT signaling pathway
Paper: Identification of nucleocytoplasmic cycling as a remote sensor in cellular signaling by databased modeling. I. Swameye, et al. Proc Natl Acad Sci U S A. 2003 Feb 4;100(3):1028-1033. PMC298720, F1
Possible Homo sapiens genes, matched automatically to the figure's text: EPO, JAK2, STAT5B, STAT5A

Caption: The core module of the JAK-STAT signaling pathway. Hormone (Epo) binding to the EpoR results in transphosphorylation (double-headed arrow) of JAK2 and subsequently in tyrosine phosphorylation (P) of JAK2 and the EpoR cytoplasmic domain. Phosphotyrosine residues 343 and 401 in the EpoR mediate recruitment of monomeric STAT5 (x1). Upon receptor recruitment, monomeric STAT5 is tyrosine phosphorylated (x2), dimerizes (x3), and migrates to the nucleus (x4), where it binds to the promoter of target genes and is dephosphorylated and exported to the cytoplasm. The arrow with the dashed line indicates the possibility for STAT5 to reenter the cytoplasm.
